A KEGG ortholog group

## Pathways
Two-component system (map02020)

## Functional classification
KEGG Orthology (KO) > Brite Hierarchies > Protein families: signaling and cellular processes > Secretion system
KEGG Orthology (KO) > Brite Hierarchies > Protein families: signaling and cellular processes > Bacterial motility proteins
Secretion system > Chaperone-usher system > Type 1 pilus assembly protein
Bacterial motility proteins > Pilus system > Fimbrial proteins

Name of this ortholog: spore coat protein U domain-containing protein, fimbrial subunit CupE1/2/3/6
KEGG ortholog K27078
Symbol: cupE

## Cross-references
COG: COG5430

## References
Giraud C et al. The PprA-PprB two-component system activates CupE, the first non-archetypal Pseudomonas aeruginosa chaperone-usher pathway system assembling fimbriae. Environ Microbiol 13:666-83 (2011) doi:10.1111/j.1462-2920.2010.02372.x
